triacylglycerol lipase
Rhea reaction RHEA:12044

Enzyme classification: EC 3.1.1.3, triacylglycerol lipase; EC 3.1.1.34, lipoprotein lipase; EC 3.1.1.79, hormone-sensitive lipase
Equation: a triacylglycerol + H2O = a diacylglycerol + a fatty acid + H(+)
Participants:
- a triacylglycerol [triglyceride]: CHEBI:17855; formula C6H5O6R3, charge 0; SMILES [1*]C(=O)OCC(COC([3*])=O)OC([2*])=O
- H2O [water]: CHEBI:15377; formula H2O, charge 0; SMILES O
- a diacylglycerol [diglyceride]: CHEBI:18035; formula C5H6O5R2, charge 0; SMILES *OCC(CO*)O*
- a fatty acid [fatty acid anion]: CHEBI:28868; formula CO2R, charge -1; SMILES *C(=O)[O-]
- H(+) [hydron]: CHEBI:15378; formula H, charge 1; SMILES [H+]
Reaction SMILES (left to right): [1*]C(=O)OCC(COC([3*])=O)OC([2*])=O.[H]O[H]>>*OCC(CO*)O*.*C(=O)[O-].[H+]
Status: approved, chemically balanced.
Gene Ontology function: GO:0004806 triacylglycerol lipase activity
Cross-references: Reactome R-HSA-5694109.3; MetaCyc RXN-19278; KEGG R01369
Specific form of: a carboxylic ester + H2O = an alcohol + a carboxylate + H(+) (RHEA:21164)
General form of 9 reaction(s):
- a triacylglycerol + H2O = a 1,2-diacylglycerol + a fatty acid + H(+) (RHEA:35667)
- a triacylglycerol + H2O = a 1,3-diacylglycerol + a fatty acid + H(+) (RHEA:38495)
- 1,2,3-tri-(9Z-octadecenoyl)-glycerol + H2O = di-(9Z)-octadecenoylglycerol + (9Z)-octadecenoate + H(+) (RHEA:38575)
- 1,2,3-tributanoylglycerol + H2O = dibutanoylglycerol + butanoate + H(+) (RHEA:40475)
- 1,2,3-trioctanoylglycerol + H2O = dioctanoylglycerol + octanoate + H(+) (RHEA:47864)
- 1,2,3-tripropanoylglycerol + H2O = dipropanoylglycerol + propanoate + H(+) (RHEA:48024)
- triacetin + H2O = diacetylglycerol + acetate + H(+) (RHEA:48028)
- 1,2,3-tri-(9Z,12Z)-octadecadienoylglycerol + H2O = di-(9Z,12Z)-octadecadienoylglycerol + (9Z,12Z)-octadecadienoate + H(+) (RHEA:59020)
- trihexadecanoylglycerol + H2O = dihexadecanoylglycerol + hexadecanoate + H(+) (RHEA:59024)

Enzymes curated in Swiss-Prot (225 proteins, 101 organisms):
- Aeromonas hydrophila: lip, Extracellular lipase (P40600; experimental; PMID:8368830)
- Amycolatopsis mediterranei (strain S699) (Nocardia mediterranei): cut1, Cutinase (P0DX29; experimental; PMID:21145735)
- Arabidopsis thaliana (Mouse-ear cress): DALL3, Phospholipase A1-Igamma2, chloroplastic (Q3EBR6; physiological direction left-to-right; experimental; PMID:19527719); LIP2, Triacylglycerol lipase 2 (Q67ZU1); LIP1, Triacylglycerol lipase 1 (Q71DJ5; physiological direction left-to-right; experimental; PMID:16226259); SDP1, Triacylglycerol lipase SDP1 (Q9LZA6; physiological direction left-to-right; experimental; PMID:16473965); SDP1L, Triacylglycerol lipase SDP1L (Q9M1I6; experimental; PMID:19136267)
- Bacillus sp: Lipase (Q5U780; experimental)
- Bacillus subtilis (strain 168): estA, Lipase EstA (P37957; experimental; PMID:11029590, PMID:8396026); estB, Extracellular esterase EstB (Q79F14; experimental; PMID:11029590)
- Bos taurus (Bovine): PNLIPRP2, Pancreatic lipase-related protein 2 (A5PK46; physiological direction left-to-right; by similarity); LPL, Lipoprotein lipase (P11151; experimental; PMID:10727238, PMID:16179346, PMID:27929370, PMID:2885834, PMID:9188470); LIPE, Hormone-sensitive lipase (P16386; by similarity); CEL, Bile salt-activated lipase (P30122; physiological direction left-to-right; by similarity); LIPF, Gastric triacylglycerol lipase (Q29458; experimental; PMID:8615791); PNPLA2, Patatin-like phospholipase domain-containing protein 2 (Q2KI18; physiological direction left-to-right; by similarity); LIPC, Hepatic triacylglycerol lipase (Q3SZ79; by similarity); ABHD2, Monoacylglycerol lipase ABHD2 (Q5EA42; physiological direction left-to-right; by similarity)
- Candida albicans (strain SC5314 / ATCC MYA-2876) (Yeast): LIP1, Lipase 1 (O94091; physiological direction left-to-right; experimental; PMID:9043110); ATG15, Putative lipase ATG15 (Q5A4N0); LIP10, Lipase 10 (Q9P4E5; physiological direction left-to-right; by similarity); LIP9, Lipase 9 (Q9P4E6; physiological direction left-to-right; by similarity); LIP7, Lipase 7 (Q9P4E7; physiological direction left-to-right; by similarity); LIP6, Lipase 6 (Q9P4E8; physiological direction left-to-right; by similarity); LIP8, Lipase 8 (Q9P8V9; physiological direction left-to-right; by similarity); LIP5, Lipase 5 (Q9P8W0; physiological direction left-to-right; experimental; PMID:21747717); LIP4, Lipase 4 (Q9P8W1; physiological direction left-to-right; by similarity); LIP3, Lipase 3 (Q9P8W2; physiological direction left-to-right; by similarity); LIP2, Lipase 2 (Q9P8W5; physiological direction left-to-right; experimental; PMID:36323314)
- Canis lupus familiaris (Dog) (Canis familiaris): LIPF, Gastric triacylglycerol lipase (P80035; experimental; PMID:11689574, PMID:1568562, PMID:1935982)
- Cavia porcellus (Guinea pig): PLB1, Phospholipase B1, membrane-associated (O70320; physiological direction left-to-right; by similarity); LPL, Lipoprotein lipase (P11153; by similarity); PNLIP, Pancreatic triacylglycerol lipase (P50903; physiological direction left-to-right; by similarity); PNLIPRP2, Pancreatic lipase-related protein 2 (P81139; physiological direction left-to-right; experimental; PMID:8490016, PMID:8939760)
- Equus caballus (Horse): PNLIP, Pancreatic triacylglycerol lipase (P29183; physiological direction left-to-right; experimental; PMID:9610393)
- Gibberella zeae (strain ATCC MYA-4620 / CBS 123657 / FGSC 9075 / NRRL 31084 / PH-1) (Wheat head blight fungus) (Fusarium graminearum): FG01603, Secreted triacylglycerol lipase LIP1 (I1RDA9; experimental; PMID:16339936, PMID:37093014); ATG15, Putative lipase ATG15 (I1RFN8; by similarity)
- Homo sapiens (Human): DDHD2, Triacylglycerol hydrolase DDHD2 (O94830; physiological direction left-to-right; experimental; PMID:29278326, PMID:37832604); LPL, Lipoprotein lipase (P06858; experimental; PMID:11342582, PMID:11893776, PMID:12032167, PMID:1371284, PMID:16179346, PMID:2340307, PMID:26725083, PMID:27578112, PMID:29899144, PMID:30559189, PMID:7592706); LIPF, Gastric triacylglycerol lipase (P07098; experimental; PMID:10358049, PMID:2243091); ABHD2, Monoacylglycerol lipase ABHD2 (P08910; physiological direction left-to-right; experimental; PMID:27247428); LIPC, Hepatic triacylglycerol lipase (P11150; experimental; PMID:12032167, PMID:26193433, PMID:7592706, PMID:8798474); PNLIP, Pancreatic triacylglycerol lipase (P16233; physiological direction left-to-right; experimental; PMID:10769148); CEL, Bile salt-activated lipase (P19835; physiological direction left-to-right; experimental; PMID:8471055); PNPLA4, Patatin-like phospholipase domain-containing protein 4 (P41247; physiological direction left-to-right; experimental; PMID:15364929, PMID:16150821, PMID:17603008); PNLIPRP2, Pancreatic lipase-related protein 2 (P54317; physiological direction left-to-right; experimental; PMID:15287741, PMID:17401110, PMID:18702514, PMID:19451396, PMID:21652702, PMID:21865348, PMID:26494624); LIPE, Hormone-sensitive lipase (Q05469; experimental; PMID:15955102, PMID:19800417); PNLIPRP3, Pancreatic lipase-related protein 3 (Q17RR3; physiological direction left-to-right; by similarity); LIPN, Lipase member N (Q5VXI9; physiological direction left-to-right; curator inference; PMID:17562024); PLB1, Phospholipase B1, membrane-associated (Q6P1J6; physiological direction left-to-right; by similarity); PNPLA5, Patatin-like phospholipase domain-containing protein 5 (Q7Z6Z6; physiological direction left-to-right; experimental; PMID:16150821); DAGLB, Diacylglycerol lipase-beta (Q8NCG7; physiological direction left-to-right; by similarity); PNPLA2, Patatin-like phospholipase domain-containing protein 2 (Q96AD5; physiological direction left-to-right; experimental; PMID:15364929, PMID:15550674, PMID:16150821, PMID:16239926, PMID:17603008); PNPLA3, 1-acylglycerol-3-phosphate O-acyltransferase PNPLA3 (Q9NST1; experimental; PMID:15364929, PMID:20034933, PMID:21878620, PMID:22560221); LIPG, Endothelial lipase (Q9Y5X9; experimental; PMID:10192396, PMID:10318835, PMID:12032167)
- Malassezia furfur (Pityriasis versicolor infection agent) (Pityrosporum furfur): LIP5, Secreted triacylglycerol lipase LIP5 (D9N4H3; curator inference; PMID:31860440); LIP6, Secreted triacylglycerol lipase LIP6 (D9N4H4; curator inference; PMID:31860440); LIP2, Secreted triacylglycerol lipase LIP2 (E1CJK0; curator inference; PMID:31860440); LIP3, Secreted triacylglycerol lipase LIP3 (E1CJK1; curator inference; PMID:31860440); LIP4, Secreted triacylglycerol lipase LIP4 (E1CJK2; curator inference; PMID:31860440); LIP1, Secreted triacylglycerol lipase LIP1 (Q2VG90; experimental; PMID:16436442)
- Malassezia globosa (strain ATCC MYA-4612 / CBS 7966) (Dandruff-associated fungus): LIP4, Secreted triacylglycerol lipase LIP4 (A8PX35; experimental; PMID:27130210); LIP6, Secreted triacylglycerol lipase LIP6 (A8Q9M3; experimental; PMID:27130210); LIP7, Secreted triacylglycerol lipase LIP7 (A8QCV4; experimental; PMID:27130210); LIP5, Secreted triacylglycerol lipase LIP5 (A8QCV7; experimental; PMID:27130210); LIP2, Secreted triacylglycerol lipase LIP2 (A8QCW4; experimental; PMID:22016565, PMID:27130210); LIP3, Secreted triacylglycerol lipase LIP3 (A8QDF0; experimental; PMID:27130210)
- Malassezia restricta (Seborrheic dermatitis infection agent): LIP5, Secreted triacylglycerol lipase LIP5 (A0A8R9YVA6; by similarity); LIP3, Secreted triacylglycerol lipase LIP3 (A0A8R9YZM7; experimental; PMID:26298017)
- Malassezia restricta (strain ATCC 96810 / NBRC 103918 / CBS 7877) (Seborrheic dermatitis infection agent): LIP3, Secreted triacylglycerol lipase LIP3 (A0A0K0VEZ4; experimental; PMID:26298017); LIP5, Secreted triacylglycerol lipase LIP5 (A0A3G2S5J6; by similarity)
- Moesziomyces aphidis (Pseudozyma aphidis): PaG_04054, Lipase A (W3VKA4; experimental; PMID:16575565, PMID:17631665)
- Mus musculus (Mouse): Lpl, Lipoprotein lipase (P11152; experimental; PMID:8675619); Pnliprp2, Pancreatic lipase-related protein 2 (P17892; physiological direction left-to-right; experimental; PMID:21382969); Lipc, Hepatic triacylglycerol lipase (P27656; by similarity); Lipe, Hormone-sensitive lipase (P54310; experimental; PMID:15550674); Pnpla5, Patatin-like phospholipase domain-containing protein 5 (Q32LZ8; physiological direction left-to-right; by similarity); Plb1, Phospholipase B1, membrane-associated (Q3TTY0; physiological direction left-to-right; by similarity); Lipn, Lipase member N (Q3U4B4; physiological direction left-to-right; curator inference; PMID:20598663); Cel, Bile salt-activated lipase (Q64285; physiological direction left-to-right; by similarity); Pnlip, Pancreatic triacylglycerol lipase (Q6P8U6; physiological direction left-to-right; experimental; PMID:10769148); Ddhd2, Triacylglycerol hydrolase DDHD2 (Q80Y98; physiological direction left-to-right; experimental; PMID:25267624, PMID:37832604); Pnpla2, Patatin-like phospholipase domain-containing protein 2 (Q8BJ56; physiological direction left-to-right; experimental; PMID:15337759, PMID:15550674, PMID:16150821, PMID:16675698, PMID:16679289, PMID:17074755, PMID:17114792, PMID:23066022); Daglb, Diacylglycerol lipase-beta (Q91WC9; physiological direction left-to-right; experimental; PMID:31991095); Pnpla3, 1-acylglycerol-3-phosphate O-acyltransferase Pnpla3 (Q91WW7; experimental; PMID:22560221); Lipf, Gastric triacylglycerol lipase (Q9CPP7; by similarity); Abhd2, Monoacylglycerol lipase ABHD2 (Q9QXM0; physiological direction left-to-right; by similarity); Lipg, Endothelial lipase (Q9WVG5; by similarity)
- Mycobacterium tuberculosis (strain ATCC 25618 / H37Rv): lipY, Triacylglycerol lipase (I6Y2J4; experimental; PMID:16354661)
- Myocastor coypus (Coypu) (Mus coypus): PNLIPRP2, Pancreatic lipase-related protein 2 (Q64424; physiological direction left-to-right; experimental; PMID:8130186); PNLIP, Pancreatic triacylglycerol lipase (Q64425; physiological direction left-to-right; by similarity)
- Oryctolagus cuniculus (Rabbit): LIPC, Hepatic triacylglycerol lipase (O46559; experimental; PMID:1770315); PNLIP, Pancreatic triacylglycerol lipase (Q02157; physiological direction left-to-right; by similarity); PLB1, Phospholipase B1, membrane-associated (Q05017; physiological direction left-to-right; by similarity)
- Penicillium cyclopium: Secreted alkaline triacylglycerol lipase (Q9P451; experimental; PMID:12784858)
- Pseudomonas fragi: lips, Triacylglycerol lipase (P08658; experimental; PMID:12084074, PMID:6052627, PMID:15848176)
- Rattus norvegicus (Rat): Plb1, Phospholipase B1, membrane-associated (O54728; physiological direction left-to-right; experimental; PMID:11401559, PMID:9442064, PMID:9442065); Lipf, Gastric triacylglycerol lipase (P04634; experimental; PMID:3839077); Lipc, Hepatic triacylglycerol lipase (P07867; experimental; PMID:1531641, PMID:1770315, PMID:1865764, PMID:7074125); Cel, Bile salt-activated lipase (P07882; physiological direction left-to-right; by similarity); Daglb, Diacylglycerol lipase-beta (P0C1S9; physiological direction left-to-right; by similarity); Pnpla2, Patatin-like phospholipase domain-containing protein 2 (P0C548; physiological direction left-to-right; by similarity); Lipe, Hormone-sensitive lipase (P15304; experimental; PMID:6643478, PMID:9162045); Pnlip, Pancreatic triacylglycerol lipase (P27657; physiological direction left-to-right; experimental; PMID:10769148); Pnliprp2, Pancreatic lipase-related protein 2 (P54318; physiological direction left-to-right; experimental; PMID:8656075, PMID:9822688); Lpl, Lipoprotein lipase (Q06000; by similarity); Lipg, Endothelial lipase (Q8VBX1; by similarity)
- Rhizopus oryzae (Mucormycosis agent) (Rhizopus arrhizus var. delemar): Lipase (P61872; experimental; PMID:8862551, PMID:9765593)
- Ricinus communis (Castor bean): OBL1, Triacylglycerol lipase OBL1 (Q5VKJ7; physiological direction left-to-right; experimental; PMID:15322116)
- Saccharomyces cerevisiae (strain ATCC 204508 / S288c) (Baker's yeast): ATG15, Putative lipase ATG15 (P25641); TGL4, Triacylglycerol lipase 4 (P36165; physiological direction left-to-right; experimental; PMID:16135509); LDH1, Lipid droplet hydrolase 1 (P38139; experimental; PMID:21478434); TGL3, Triacylglycerol lipase 3 (P40308; physiological direction left-to-right; experimental; PMID:12682047); AYR1, NADPH-dependent 1-acyldihydroxyacetone phosphate reductase (P40471; physiological direction left-to-right; experimental; PMID:24187129); LIH1, Putative lipase LIH1 (P47145; physiological direction left-to-right; curator inference; PMID:26580812); TGL2, Triacylglycerol lipase 2 (P54857; experimental; PMID:9544243); YPR147C, Lipid droplet-associated triacylglycerol lipase (Q06522; experimental; PMID:29491250); TGL5, Triacylglycerol lipase 5 (Q12043; experimental; PMID:16135509)
- Sodiomyces alcalophilus (Acremonium alcalophilum): lipA, Lipase A (P0CT91; experimental; PMID:23915965)
- Staphylococcus hyicus: lip, Lipase (P04635; experimental; PMID:2611229)
- Streptomyces coelicolor (strain ATCC BAA-471 / A3(2) / M145): SCO7513, Lipase 2 (Q93J06); SCO1725, Lipase 1 (Q9S2A5; experimental; PMID:19041687)
- Streptomyces rimosus: Lipase (Q93MW7; experimental; PMID:20931591)
- Sus scrofa (Pig): PNLIPRP2, Pancreatic lipase-related protein 2 (D7EZN2; physiological direction left-to-right; experimental; PMID:23770034); PNLIP, Pancreatic triacylglycerol lipase (P00591; physiological direction left-to-right; by similarity); LPL, Lipoprotein lipase (P49923; by similarity); LIPE, Hormone-sensitive lipase (Q68J42; by similarity)
- Aspergillus clavatus (strain ATCC 1007 / CBS 513.65 / DSM 816 / NCTC 3887 / NRRL 1 / QM 1276 / 107): atg15, Putative lipase atg15 (A1C6D6)
- Aspergillus fischeri (strain ATCC 1020 / DSM 3700 / CBS 544.65 / FGSC A1164 / JCM 1740 / NRRL 181 / WB 181) (Neosartorya fischeri): atg15, Putative lipase atg15 (A1DH10)
- Aspergillus fumigatus (strain ATCC MYA-4609 / CBS 101355 / FGSC A1100 / Af293) (Neosartorya fumigata): atg15, Putative lipase atg15 (Q4X180)
- Aspergillus nidulans (strain FGSC A4 / ATCC 38163 / CBS 112.46 / NRRL 194 / M139) (Emericella nidulans): atg15, Putative lipase atg15 (Q5B0L1)
- Aspergillus niger (strain ATCC MYA-4892 / CBS 513.88 / FGSC A1513): atg15, Putative lipase atg15 (A2QGD9)
- Aspergillus terreus (strain NIH 2624 / FGSC A1156): atg15, Putative lipase atg15 (Q0CXU6)
- Burkholderia cepacia (Pseudomonas cepacia): lip, Triacylglycerol lipase (P22088; curator inference; PMID:1856176, PMID:7522571); Lipase, thermostable (P29605)
- Burkholderia plantarii: lip, Triacylglycerol lipase (P0DUB8; curator inference; PMID:1476423)
- Caenorhabditis elegans: atgl-1, Patatin-like phospholipase domain-containing protein atgl-1 (Q11186; by similarity); lipl-4, Lipase lipl-4 (Q94252; curator inference; PMID:21906946)
- Candida glabrata (strain ATCC 2001 / BCRC 20586 / JCM 3761 / NBRC 0622 / NRRL Y-65 / CBS 138) (Yeast) (Nakaseomyces glabratus): ATG15, Putative lipase ATG15 (Q6FPI6)
- Chaetomium globosum (strain ATCC 6205 / CBS 148.51 / DSM 1962 / NBRC 6347 / NRRL 1970) (Soil fungus): atg15, Putative lipase atg15 (Q2H6M8)
- Coccidioides immitis (strain RS) (Valley fever fungus): ATG15, Putative lipase ATG15 (Q1DZE0)
- Crotalus adamanteus (Eastern diamondback rattlesnake): Putative endothelial lipase (J3RZ81)
- Cryptococcus deneoformans (strain B-3501A) (Cryptococcus neoformans var. neoformans serotype D): ATG15, Putative lipase ATG15 (P0CO61)
- Cryptococcus deneoformans (strain JEC21 / ATCC MYA-565) (Cryptococcus neoformans var. neoformans serotype D): ATG15, Putative lipase ATG15 (P0CO60)
- Danio rerio (Zebrafish) (Brachydanio rerio): abhd2b, Monoacylglycerol lipase ABHD2 (Q05AK6; physiological direction left-to-right; by similarity); abhd2a, Monoacylglycerol lipase ABHD2 (Q802V6; physiological direction left-to-right; by similarity)
- Debaryomyces hansenii (strain ATCC 36239 / CBS 767 / BCRC 21394 / JCM 1990 / NBRC 0083 / IGC 2968) (Yeast) (Torulaspora hansenii): ATG15, Putative lipase ATG15 (Q6BLM0)
- Diutina rugosa (Yeast) (Candida rugosa): LIP1, Lipase 1 (P20261); LIP2, Lipase 2 (P32946); LIP3, Lipase 3 (P32947); LIP4, Lipase 4 (P32948); LIP5, Lipase 5 (P32949)
- Eremothecium gossypii (strain ATCC 10895 / CBS 109.51 / FGSC 9923 / NRRL Y-1056) (Yeast) (Ashbya gossypii): ATG15, Putative lipase ATG15 (Q75EN3)
- Felis catus (Cat) (Felis silvestris catus): LPL, Lipoprotein lipase (P55031; by similarity); PNLIP, Pancreatic triacylglycerol lipase (P83629; physiological direction left-to-right; by similarity)
- Fulvia fulva (Tomato leaf mold) (Passalora fulva): ATG15, Putative lipase ATG15 (O13444)
- Gallus gallus (Chicken): LPL, Lipoprotein lipase (P11602; by similarity)
- Geotrichum candidum (Oospora lactis) (Dipodascus geotrichum): LIP1, Lipase 1 (P17573); LIP2, Lipase 2 (P22394)
- Geotrichum fermentans (Yeast) (Dipodascus fermentans): LIP1, Lipase 1 (P79066)
- Histoplasma mississippiense (Darling's disease fungus): ATG15, Putative lipase ATG15 (A6REI4)
- Ictidomys tridecemlineatus (Thirteen-lined ground squirrel) (Spermophilus tridecemlineatus): PNLIP, Pancreatic triacylglycerol lipase (O88354; physiological direction left-to-right; by similarity); LIPE, Hormone-sensitive lipase (Q9R101; by similarity)
- Kluyveromyces lactis (strain ATCC 8585 / CBS 2359 / DSM 70799 / NBRC 1267 / NRRL Y-1140 / WM37) (Yeast) (Candida sphaerica): ATG15, Putative lipase ATG15 (Q6CU02)
- Lodderomyces elongisporus (strain ATCC 11503 / CBS 2605 / JCM 1781 / NBRC 1676 / NRRL YB-4239) (Yeast) (Saccharomyces elongisporus): ATG15, Putative lipase ATG15 (A5E567)
- Macaca fascicularis (Crab-eating macaque) (Cynomolgus monkey): ABHD2, Monoacylglycerol lipase ABHD2 (Q4R2Y9; physiological direction left-to-right; by similarity)
- Meyerozyma guilliermondii (strain ATCC 6260 / CBS 566 / DSM 6381 / JCM 1539 / NBRC 10279 / NRRL Y-324) (Yeast) (Candida guilliermondii): ATG15, Putative lipase ATG15 (A5DC90)
- Moesziomyces antarcticus (Yeast) (Pseudozyma antarctica): Lipase B (P41365)
- Monodelphis domestica (Gray short-tailed opossum): PLB1, Phospholipase B1, membrane-associated (Q06HQ7; physiological direction left-to-right; by similarity)
- Moraxella sp. (strain TA144): lip1, Lipase 1 (P19833); lip2, Lipase 2 (P24484); lip3, Lipase 3 (P24640)
- Mycosarcoma maydis (Corn smut fungus) (Ustilago maydis): ATG15, Putative lipase ATG15 (Q4PHZ2)
- Neogale vison (American mink) (Mustela vison): LPL, Lipoprotein lipase (O46647; by similarity)
- Neurospora crassa (strain ATCC 24698 / 74-OR23-1A / CBS 708.71 / DSM 1257 / FGSC 987): atg15, Putative lipase atg15 (Q7RYY1)
- Ovis aries (Sheep): LPL, Lipoprotein lipase (Q29524; by similarity)
- Papio anubis (Olive baboon): LPL, Lipoprotein lipase (P49060; by similarity)
- Parastagonospora nodorum (strain SN15 / ATCC MYA-4574 / FGSC 10173) (Glume blotch fungus) (Phaeosphaeria nodorum): ATG15-1, Putative lipase ATG15-1 (Q0V1P1)
- Penicillium rubens (strain ATCC 28089 / DSM 1075 / NRRL 1951 / Wisconsin 54-1255) (Penicillium chrysogenum): atg15, Putative lipase atg15 (A7KAM5)
- Photorhabdus luminescens (Xenorhabdus luminescens): lip-1, Lipase 1 (P40601)
- Pichia angusta (Yeast) (Hansenula polymorpha): ATG15, Putative lipase ATG15 (A7KAJ9)
- Pseudarthrobacter phenanthrenivorans (Arthrobacter phenanthrenivorans): lip, Triacylglycerol lipase (P0DUB9; curator inference; PMID:7786905)
- Pseudomonas aeruginosa (strain ATCC 15692 / DSM 22644 / CIP 104116 / JCM 14847 / LMG 12228 / 1C / PRS 101 / PAO1): lip, Triacylglycerol lipase (P26876; curator inference; PMID:1748875)
- Pseudomonas fluorescens: Lipase (P26504); Lipase (P41773)
- Pseudomonas sp. (strain 109): lipL, Triacylglycerol lipase (P26877; curator inference; PMID:1917947)
- Pseudomonas sp. (strain KWI-56): lip, Triacylglycerol lipase (P25275; by similarity)
- Psychrobacter immobilis: lip1, Lipase 1 (Q02104)
- Rhizomucor miehei: Lipase (P19515)
- Rhizopus niveus: Lipase (P61871)
- Saccharomyces cerevisiae (strain YJM789) (Baker's yeast): ATG15, Putative lipase ATG15 (A6ZTP2)
- Scheffersomyces stipitis (strain ATCC 58785 / CBS 6054 / NBRC 10063 / NRRL Y-11545) (Yeast) (Pichia stipitis): ATG15, Putative lipase ATG15 (A3LV34)
- Schizosaccharomyces pombe (strain 972 / ATCC 24843) (Fission yeast): atg15, Putative lipase atg15 (O13934); ptl2, Triacylglycerol lipase ptl2 (O14115; physiological direction left-to-right; by similarity); ayr1, NADPH-dependent 1-acyldihydroxyacetone phosphate reductase (Q09851; physiological direction left-to-right; by similarity); ptl1, Triacylglycerol lipase ptl1 (Q9Y7P3; physiological direction left-to-right; by similarity); ptl3, Triacylglycerol lipase ptl3 (Q9Y827; by similarity)
- Staphylococcus aureus: lip2, Lipase 2 (P10335)
- Staphylococcus aureus (strain COL): lip1, Lipase 1 (Q5HCM7); lip2, Lipase 2 (Q5HJ48)
- Staphylococcus aureus (strain MRSA252): lip1, Lipase 1 (Q6GDD3); lip2, Lipase 2 (Q6GJZ6)
- Staphylococcus aureus (strain MSSA476): lip1, Lipase 1 (Q6G604); lip2, Lipase 2 (Q6GCF1)
- Staphylococcus aureus (strain MW2): lip1, Lipase 1 (Q8NUI5); lip2, Lipase 2 (Q8NYC2)
- Staphylococcus aureus (strain Mu50 / ATCC 700699): lip1, Lipase 1 (P65288); lip2, Lipase 2 (Q99WQ6)
- Staphylococcus aureus (strain N315): lip1, Lipase 1 (P65289); lip2, Lipase 2 (Q7A7P2)
- Staphylococcus aureus (strain NCTC 8325 / PS 47): lipA, Lipase 1 (Q2FUU5); lip2, Lipase 2 (Q2G155)
- Staphylococcus epidermidis: lip, Lipase (P0C0R3)
- Staphylococcus epidermidis (strain ATCC 12228 / FDA PCI 1200): lip, Lipase (P0C0R4)
- Staphylococcus epidermidis (strain ATCC 35984 / DSM 28319 / BCRC 17069 / CCUG 31568 / BM 3577 / RP62A): lip, Lipase (Q5HKP6)
- Thermomyces lanuginosus (Thermophilic fungus) (Humicola lanuginosa): LIP, Lipase (O59952)
- Trichophyton mentagrophytes (strain ATCC MYA-4681 / CBS 112371) (Arthroderma benhamiae): ARB_07185, Secreted lipase ARB07186/07185 (D4ASH1; by similarity); ARB_00790, Lipase A (D4AX63; by similarity); ARB_01498, Secreted lipase ARB_01498 (D4AZ78; by similarity); ARB_02369, Probable secreted lipase ARB_02369 (D4B1N9; by similarity)
- Vanderwaltozyma polyspora (strain ATCC 22028 / DSM 70294 / BCRC 21397 / CBS 2163 / NBRC 10782 / NRRL Y-8283 / UCD 57-17) (Kluyveromyces polysporus): ATG15, Putative lipase ATG15 (A7TG13)
- Vibrio cholerae serotype O1 (strain ATCC 39315 / El Tor Inaba N16961): hlyC, Triacylglycerol lipase (P15493; by similarity)
- Yarrowia lipolytica (strain CLIB 122 / E 150) (Yeast) (Candida lipolytica): ATG15, Putative lipase ATG15 (Q6C2N7); LIP3, Lipase 3 (Q96VC9); LIP1, Lipase 1 (Q99156)

Literature: PMID:27247428, PMID:15550674, PMID:19959834, PMID:7592706, PMID:11717312, PMID:9442064, PMID:12682047, PMID:10220579, PMID:16150821, PMID:12032167, PMID:29491250, PMID:16135509
